DOT6 regulon
Saccharomyces cerevisiae S288c, YEASTRACT+

Systematic name: YER088C
Product: Dot6p
Targets: 160 genes: 1 with DNA binding evidence, 159 with expression evidence, 0 with both
Sign: positive means that the factor raises the gene's expression

ChIP (direct evidence; Parnell 2019, PMID 31167839). Strain W303. Condition: YPD medium 30.C. Genes bound (1):
HO

Microarray analysis - WT vs TF Deletion (indirect evidence; Reimand 2010, PMID 20385592). Strain BY4741; S288C; R1158. Condition: Standard YPD conditions Dataset ewxtracted from The Longhorn Array Database (LAD). Transcription factor gene deletion. Genes negatively regulated (51):
PHO5, AGP1, CYK3, RRT13, PYC1, CAF130, YGR139W, ECL1, QNS1, HXT1, YHR214W, CSS1, VHS2, DPH1, STR2, DAN1, TFA1, COF1, BRE2, SHH4, BNA5, YLR232W, YLR297W, SPO77, SKI2,
YLR416C, YLR428C, TAF8, PML39, YAP1, MSS1, RCH1, ARG80, YMR085W, NDE1, YIM2, SPG5, YNL337W, MCK1, MER1, YGP1, AQR1, YNR066C, YNR077C, HPF1, PFK27, THP1, LDS1, YAR068W, FUI1,
NET1

Microarray analysis - WT vs TF Deletion (indirect evidence; Reimand 2010, PMID 20385592). Strain BY4741; S288C; R1158. Condition: Standard YPD conditions Dataset ewxtracted from The Longhorn Array Database (LAD). Transcription factor gene deletion. Genes positively regulated (108):
OPY1, CKS1, ICS2, TYR1, GPX2, TSC10, FUS1, YDL012C, GCV1, EHD3, KIN1, HMO1, UPC2, GIC2, PIB1, YDR327W, FCF1, RAD23, SMB1, MPC1, KXD1, MCY1, SCM4, YGR219W, BUD32,
GOS1, ARG4, YHS7, YCK1, CRP1, OYE2, RPN10, EFM4, YIR016W, ERG20, TPK1, MRX12, CAL4, ACF4, STE18, NNF1, ADD66, MET14, VPS51, HIF1, MLO50, ICT1, RNH203, NEJ1, SEC22,
YLR269C, SEC72, ADE13, ABF2, FDO1, EAR1, YMR173W-A, SIP18, MMT1, CLN1, TAF9, DSK2, TDA1, LIP1, PRE5, YMR321C, STB1, PCL1, PDR17, DSL1, INN1, YNL146W, YAF9, PHO23, RPS7B,
HHT2, RCF2, MDY2, SLG1, ROD1, WHI2, ETT1, SGO1, CDC21, UFE1, STE4, WTM2, FRT1, SCP1, SAM4, MIY2, SVS1, PRM4, RGL1, DIG1, YFS1, SWI1, SUT2, UBA3, MET16,
ARR1, GCV3, ADE1, KIN3, FUS3, ETR1, YBR071W, GYP6
